iSynCJ816: Reactions with no subsystem
Organism: Synechocystis sp. PCC 6803
154 reactions and 208 genes.

reaction | equation | compartment | EC | gene rule | PMID
H2CO3 dissociation | H+ + Bicarbonate ⇌ Carbonic acid | peroxisome/glyoxysome | - | - | -
5-amino-2-oxopentanoate peridoxase (decarboxylating) | 5-Guanidino-2-oxopentanoate + Hydrogen peroxide → 4 Guanidinobutanoate C5H11N3O2 + CO2 + H2O | cytosol | - | - | -
Tryptophan synthase | C'-(3-Indolyl)-glycerol 3-phosphate → Glyceraldehyde 3-phosphate + Indole | cytosol | - | trpB and trpA | -
Tryptophan synthase | Indole + L-Serine ⇌ H2O + L-Tryptophan | cytosol | - | trpB and trpA | -
DNA (cytosine-5-)-methyltransferase | S-Adenosyl-L-methionine + DNA cytosine → S-Adenosyl-L-homocysteine + DNA 5-methylcytosine + H+ | cytosol | - | SGL_RS13525 | -
Carbamate kinase | ATP C10H12N5O13P3 + CO2 + Ammonia → ADP C10H12N5O10P2 + Carbamoyl phosphate + H+ | cytosol | - | arcC | -
Ferredoxin-Nitrite Reductase | 6 Reduced ferredoxin + 7 H+ + Nitrite → 6 Oxidized ferredoxin + 2 H2O + Ammonia | cytosol | - | SGL_RS14775 | -
Phycocyanobilin oxidoreductase (ferredoxin) | Biliverdin cytosol + Reduced ferredoxin + H+ ⇌ Oxidized ferredoxin + (3Z)-Phycocyanobilin | cytosol | - | SGL_RS15810 | -
DTDPglucose 4,6-dehydratase | DTDPglucose → DTDP-4-oxo-6-deoxy-D-glucose + H2O | cytosol | - | SGL_RS09825 or rfbB | -
DTDP-4-dehydrorhamnose 3,5-epimerase | DTDP-4-oxo-6-deoxy-D-glucose → DTDP-4-dehydro-beta-L-rhamnose | cytosol | - | SGL_RS03555 or rfbC | -
DTDP-4-dehydrorhamnose reductase | DTDP-4-dehydro-beta-L-rhamnose + H+ + NADPH → DTDP-L-rhamnose + NADP+ | cytosol | - | rfbD | -
Arginine deiminase | L-Arginine + H2O → L-Citrulline + H+ + Ammonia | cytosol | - | SGL_RS17085 | -
L-threonine deaminase | L-Threonine → 2-Oxobutanoate + H+ + Ammonia | cytosol | - | ilvA | -
2-aceto-2-hydroxybutanoate synthase | 2-(alpha-Hydroxyethyl)thiamine diphosphate + 2-Oxobutanoate → (S)-2-Aceto-2-hydroxybutanoate + H+ + Thiamine diphosphate | cytosol | - | ilvN and SGL_RS09150 and ilvB | -
Pyruvate acetaldehydetransferase (decarboxylating) | 2 H+ + Pyruvate + Thiamine diphosphate → 2-(alpha-Hydroxyethyl)thiamine diphosphate + CO2 | cytosol | - | ilvN and SGL_RS09150 and ilvB | -
Acetolactate synthase | 2-(alpha-Hydroxyethyl)thiamine diphosphate + Pyruvate → (S)-2-Acetolactate + H+ + Thiamine diphosphate | cytosol | - | ilvN and SGL_RS09150 and ilvB | -
L-asparaginase | L-Asparagine + H2O → L-Aspartate + H+ + Ammonia | cytosol | - | SGL_RS11775 or SGL_RS15655 | -
L-aspartate oxidase (deaminating; oxaloacetate) | L-Aspartate + H2O + O2 → Hydrogen peroxide + H+ + Ammonia + Oxaloacetate | cytosol | - | nadB | -
B-carotene hydroxylase (3-hydroxy-echinone) | Echinenone + H+ + NADH + O2 → 3-Hydroxyechinenone + H2O + NAD+ | cytosol | - | SGL_RS06460 | -
B-carotene hydroxylase | Beta-Carotene + H+ + NADH + O2 → Beta-Cryptoxanthin + H2O + NAD+ | cytosol | - | SGL_RS06460 | -
B-carotene hydroxylase (zeaxanthin) | Beta-Cryptoxanthin + H+ + NADH + O2 → H2O + NAD+ + Zeaxanthin | cytosol | - | SGL_RS06460 | -
Hydroxymethylbilane synthase | H2O + 4 Porphobilinogen → 4 H+ + Hydroxymethylbilane + 4 Ammonia | cytosol | - | SGL_RS07710 | -
Protochlorophyllide reductase iron-sulfur ATP-binding protein | 2 ATP C10H12N5O13P3 + Reduced ferredoxin + 2 H2O + Protochlorophyllide → 2 ADP C10H12N5O10P2 + Chlorophyllide a + Oxidized ferredoxin + H+ + 2 Phosphate | cytosol | - | SGL_RS17655 and bchN and SGL_RS13030 | -
L-cysteine sulfurtransferase | L-Cysteine + Cysteine enzyme → L-Alanine + Sulfocysteine enzyme | cytosol | - | SGL_RS02380 or sufS or SGL_RS13005 | -
Histidinol dehydrogenase | L-Histidinol + NAD+ → 2 H+ + L-Histidinal + NADH | cytosol | - | SGL_RS03870 or hisD | -
Histidinal dehydrogenase | H2O + L-Histidinal + NAD+ → H+ + L-Histidine + NADH | cytosol | - | SGL_RS03870 or hisD | -
(R)-2-Methylmalate hydro-lyase (2-methylmaleate-forming) | 2-Methylmaleate + H2O → (R)-2-Methylmalate | cytosol | - | leuD and leuC | -
Photon split | Light → Photons | thylakoid | - | - | -
Photons of 680nm | Photons → Photons with 680nm wavelength | thylakoid | - | - | -
Photosystem II | Photons with 680nm wavelength + PSII reaction center P680 + Internal bound plastoquinone of the Photosystem II → Positive charged reaction centre of the Photosystem II + Internal bound semiquinone radical of the Photosystem II | thylakoid | - | SGL_RS11935 and SGL_RS11735 and psbD and SGL_RS08200 and psbU and SGL_RS02070 and SGL_RS09330 and SGL_RS10440 and psbB and psbD and psbA and SGL_RS01910 and psb27 and psb28 and SGL_RS04525 and SGL_RS12880 and SGL_RS14050 and Sml0003 and SGL_RS04440 and SGL_RS07800 and SGL_RS13125 and SGL_RS04535 and SGL_RS04540 and SGL_RS04545 and Smr0009 and psbH and psbE and SGL_RS02645 and SGL_RS02635 | -
Photons of 700nm | Photons → Photons with 700nm wavelength | thylakoid | - | - | -
Ferredoxin thioredoxin reductase | 2 Reduced ferredoxin + 2 H+ + Oxidized thioredoxin → 2 Oxidized ferredoxin + Reduced thioredoxin | cytosol | 1.8.7.2 | SGL_RS14935 and SGL_RS14680 | -
Ribulose-bisphosphate carboxylase | CO2 + H2O + D-Ribulose 1,5-bisphosphate → 2 3-Phospho-D-glycerate + 2 H+ | peroxisome/glyoxysome | - | SGL_RS13415 and SGL_RS13425 | -
Delta-9 desaturase | H+ + NADPH + O2 + Palmitoyl-ACP (n-C16:0ACP) → 2 H2O + Hexadecenoyl-[acyl-carrier protein] + NADP+ | cytosol | - | SGL_RS15040 | -
Delta-9 desaturase | H+ + NADPH + O2 + Octadecanoyl-ACP (n-C18:0ACP) → 2 H2O + NADP+ + Cis-octadec-9-enoyl-[acyl-carrier protein] (n-C18 1) | cytosol | - | SGL_RS15040 | -
Delta-12 desaturase | H+ + NADPH + O2 + Cis-octadec-9-enoyl-[acyl-carrier protein] (n-C18 1) → 2 H2O + NADP+ + Linoleoyl-ACP (n-C18 2ACP) | cytosol | - | SGL_RS10130 | -
Delta-6 desaturase | H+ + NADPH + O2 + Linoleoyl-ACP (n-C18 2ACP) → 2 H2O + NADP+ + G-linolenoilACP | cytosol | - | SGL_RS11885 | -
Delta-15 desaturase | H+ + NADPH + O2 + Linoleoyl-ACP (n-C18 2ACP) → 2 H2O + NADP+ + A-lineloyl-ACP (n-C18 3ACP) | cytosol | - | SGL_RS10825 | -
Delta-6 desaturase | H+ + NADPH + O2 + A-lineloyl-ACP (n-C18 3ACP) → 2 H2O + NADP+ + OctadecatetraenoilACP | cytosol | - | SGL_RS11885 | -
1-octadec-enoyl-sn-glycerol 3-phosphate O-acyltransferase (n-C18 3) | 1-octadec-9-12-15-trienoyl-sn-glycerol 3-phosphate + Linoleoyl-ACP (n-C18 2ACP) → Acyl carrier protein + 1,2-dioctadec-9-12-15-trienoyl-sn-glycerol 3-phosphate | cytosol | - | SGL_RS12400 | -
Nicotinamide phosphoribosyltransferase | Nicotinate D-ribonucleotide + Diphosphate ⇌ H+ + Nicotinate + 5-Phospho-alpha-D-ribose 1-diphosphate | cytosol | - | SGL_RS16035 | -
Spermine synthase | S-Adenosylmethioninamine + Spermidine → 5-Methylthioadenosine + H+ + Spermine | cytosol | - | - | -
Peptidoglycan subunit synthesis Synechocystis sp. PCC6803 | Undecaprenyl-diphospho-N-acetylmuramoyl-(N-acetylglucosamine)-L-ala-D-glu-meso-2,6-diaminopimeloyl-D-ala-D-ala → Peptidoglycan + H+ + Undecaprenyl diphosphate | cytosol | - | SGL_RS04790 or SGL_RS05320 | -
Aconitase I | Citrate ⇌ Cis-Aconitate + H2O | cytosol | - | acnB | -
Aconitase II | Cis-Aconitate + H2O ⇌ Isocitrate | cytosol | - | acnB | -
DCTP deaminase | DCTP C9H12N3O13P3 + H2O → DUTP C9H11N2O14P3 + Ammonia | cytosol | - | SGL_RS10020 | -
Phosphoribosylaminoimidazole carboxylase | 5-amino-1-(5-phospho-D-ribosyl)imidazole + ATP C10H12N5O13P3 + CO2 + H2O ⇌ 5-Carboxyamino-1-(5-phospho-D-ribosyl)imidazole + ADP C10H12N5O10P2 + 2 H+ + Phosphate | cytosol | - | purK | -
Phosphoribosylaminoimidazole carboxymutase | 5-Carboxyamino-1-(5-phospho-D-ribosyl)imidazole ⇌ 5-amino-1-(5-phospho-D-ribosyl)imidazole-4-carboxylate | cytosol | - | purE | -
Plastoquinone biosynthesis 1 | 3-Nonaprenyl-4-hydroxybenzoate → 2-Methyl-6-solanyl-1,4-benzoquinol + H2O | cytosol | - | SGL_RS03420 or SGL_RS02795 or SGL_RS03280 | -
Plastoquinone biosynthesis 2 | 2-Methyl-6-solanyl-1,4-benzoquinol + S-Adenosyl-L-methionine → S-Adenosyl-L-homocysteine + H+ + Plastoquinone | cytosol | - | SGL_RS11800 | -
2'-Deoxyadenosine 5'-monophosphate phosphohydrolase | DAMP C10H12N5O6P + H2O ⇌ Deoxyadenosine + Phosphate | cytosol | - | surE or surE | -
Naphthoate synthase a | H+ + O-Succinylbenzoyl-CoA → 1,4-Dihydroxy-2-naphthoyl-CoA + H2O | cytosol | - | menB | -
Naphthoate synthase b | 1,4-Dihydroxy-2-naphthoyl-CoA + H2O → CoA + 1,4-Dihydroxy-2-naphthoate + H+ | cytosol | - | SGL_RS14660 | -
1,4-dihydroxy-2-naphthoate phytyltransferase | 1,4-Dihydroxy-2-naphthoate + H+ + Phytyl diphosphate → CO2 + Demethylphylloquinone + Diphosphate | cytosol | - | menA | -
Pyrodoxine-5-phosphate synthase a | NAD+ + O-Phospho-4-hydroxy-L-threonine → 2-Amino-3-oxo-4-phosphonooxybutyrate + H+ + NADH | cytosol | - | SGL_RS16360 | -
Pyrodoxine-5-phosphate synthase b | 2-Amino-3-oxo-4-phosphonooxybutyrate + H+ → 3-Amino-2-oxopropyl phosphate + CO2 | cytosol | - | - | -
Pyrodoxine-5-phosphate synthase c | 3-Amino-2-oxopropyl phosphate + 1-deoxy-D-xylulose 5-phosphate ⇌ 2 H2O + H+ + Pyridoxine 5'-phosphate + Phosphate | cytosol | - | SGL_RS02965 | -
Diaminohydroxyphosphoribosylaminopyrimidine deaminase | 2 5 Diamino 6 hydroxy 4 5 phosphoribosylamino pyrimidine C9H14N5O8P + H2O → 5-Amino-6-(5'-phosphoribosylamino)uracil + H+ + Ammonia | cytosol | - | ribD | -
Acetyl-putrecine synthase | Acetyl-CoA + Putrescine → N-Acetylputrescine + CoA + H+ | cytosol | - | Sll7050 | -
5,6-dimethylbenzimidazole synthase (NADH) | Reduced FMN + H+ + NADH + O2 → Dimethylbenzimidazole + D-Erythrose 4-phosphate + H2O + NAD+ | cytosol | - | SGL_RS08770 or SGL_RS13365 | -
Nicotinate-nucleotide phospho-D-ribosyltransferase | Dimethylbenzimidazole + Nicotinate D-ribonucleotide → H+ + Nicotinate + N1-(5-Phospho-alpha-D-ribosyl)-5,6-dimethylbenzimidazole | cytosol | - | SGL_RS04185 | -
N1-(alpha-D-ribosyl)-5,6-dimethylbenzimidazole phosphatase | H2O + N1-(5-Phospho-alpha-D-ribosyl)-5,6-dimethylbenzimidazole → Phosphate + N1-(alpha-D-ribosyl)-5,6-dimethylbenzimidazole | cytosol | - | SGL_RS02245 | -
D-erythrose 4-phosphate oxidoreductase (NAD) | D-Erythrose 4-phosphate + H2O + NAD+ → 4-Phospho-D-erythronate + 2 H+ + NADH | cytosol | - | - | -
4-phospho-D-erythronate 2-oxidoreductase (NAD) | 4-Phospho-D-erythronate + NAD+ → 2-Oxo-3-hydroxy-4-phosphobutanoate + H+ + NADH | cytosol | - | - | -
O-Phospho-4-hydroxy-L-threonine aminotransferase | 2-Oxoglutarate + O-Phospho-4-hydroxy-L-threonine ⇌ 2-Oxo-3-hydroxy-4-phosphobutanoate + L-Glutamate | cytosol | - | - | -
Glutamine synthetase | ATP C10H12N5O13P3 + L-Glutamate + Ammonia → ADP C10H12N5O10P2 + L-Glutamine + Phosphate | cytosol | - | SGL_RS11925 or glnA | -
Glutaminase | L-Glutamine + H2O → L-Glutamate + H+ + Ammonia | cytosol | - | SGL_RS09060 | -
Glutamate dehydrogenase (NADP) | L-Glutamate + H2O + NADP+ ⇌ 2-Oxoglutarate + 2 H+ + NADPH + Ammonia | cytosol | - | SGL_RS16330 | -
Phosphoserine aminotransferase | 3-Phosphohydroxypyruvate + L-Glutamate ⇌ 2-Oxoglutarate + O-Phospho-L-serine | cytosol | - | SGL_RS11200 | -
Saccharopine dehydrogenase (NAD) | N6-(L-1,3-Dicarboxypropyl)-L-lysine + H2O + NAD+ ⇌ 2-Oxoglutarate + H+ + L-Lysine + NADH | cytosol | - | SGL_RS13805 | -
O-phospho-L-serine phosphohydrolase | H2O + O-Phospho-L-serine → 2 H+ + Phosphate + L-Serine | cytosol | - | SGL_RS02245 | -
Amidase | H2O + Indole 3 acetamide C10H10N2O → H+ + Indole 3 acetate C10H8NO2 + Ammonia | cytosol | - | SGL_RS15160 | -
Amidase | 4 Guanidinobutanamide C5H13N4O + H2O → 4 Guanidinobutanoate C5H11N3O2 + H+ + Ammonia | cytosol | - | SGL_RS15160 | -
PHB synthetase | (R)-3-Hydroxybutyryl-CoA ⇌ CoA + Poly-beta-hydroxybutyrate | cytosol | - | phaE and phaC | -
UDP-N-acetyl-D-glucosamine 2-epimerase (Hydrolysis) | UDP-N-acetyl-D-glucosamine ⇌ UDP-N-acetyl-D-mannosamine | cytosol | - | SGL_RS15665 | -
Cytosine deaminase | Cytosine + H2O → Ammonia + Uracil | cytosol | - | SGL_RS06770 | -
2C-methyl-D-erythritol 2,4 cyclodiphosphate dehydratase (FRDX) | 2-C-methyl-D-erythritol 2,4-cyclodiphosphate + 2 Reduced ferredoxin + H+ → 2 Oxidized ferredoxin + 1-hydroxy-2-methyl-2-(E)-butenyl 4-diphosphate + H2O | cytosol | - | SGL_RS07775 | -
Ribulose-1,5-bisphosphate carboxylase/oxygenase | O2 + D-Ribulose 1,5-bisphosphate → 2-Phosphoglycolate + 3-Phospho-D-glycerate + 2 H+ | peroxisome/glyoxysome | - | SGL_RS13415 and SGL_RS13425 | -
ATP adenylyltransferase | 2 ADP C10H12N5O10P2 ⇌ P1,P4-Bis(5''-adenosyl)tetraphosphate + Phosphate | cytosol | - | SGL_RS16680 | -
Geranyl-diphosphate transtransferase (adding 7 isopentenyl units) | Geranyl diphosphate + H+ + 7 Isopentenyl diphosphate → All-trans-Nonaprenyl diphosphate + 7 Diphosphate | cytosol | - | sds | -
Glucose 1-dehydrogenase (NADPH) | D-Glucose + NADP+ ⇌ D-Glucono-1,5-lactone + H+ + NADPH | cytosol | - | SGL_RS07840 | -
Arsanate reductase | Arsenate ion + Glutaredoxin ⇌ Arsenite + Glutaredoxin disulfide + 2 H+ | cytosol | - | Sll5104 and arsC | -
Geranyl-diphosphate:isopentenyl-diphosphate transtransferase (adding 5 isopentenyl units) | Geranylgeranyl diphosphate C20H33O7P2 + H+ + 5 Isopentenyl diphosphate → All-trans-Nonaprenyl diphosphate + 5 Diphosphate | cytosol | - | sds | -
Sulfurtransferase (thiosulfate) | Cyanide ion + Thiosulfate ⇌ Sulfite + Thiocyanate | cytosol | - | SGL_RS18145 | -
Sulfurtransferase (mercaptopyruvate) | Hydrogen cyanide + Mercaptopyruvate ⇌ H+ + Pyruvate + Thiocyanate | cytosol | - | SGL_RS18145 | -
Methylmalate synthase | Acetyl-CoA + H2O + Pyruvate → (R)-2-Methylmalate + CoA + H+ | cytosol | - | SGL_RS11140 or SGL_RS12850 | -
L-alanine dehydrogenase | 2 H+ + NADH + Ammonia + Pyruvate → L-Alanine + H2O + NAD+ | cytosol | - | ald | -
Palmitate CoA ligase | ATP C10H12N5O13P3 + CoA + H+ + Hexadecanoic acid → AMP C10H12N5O7P + Palmitoyl-CoA + Diphosphate | cytosol | - | SGL_RS04190 | -
AMP deaminase | AMP C10H12N5O7P + H2O → IMP C10H11N4O8P + Ammonia | cytosol | - | SGL_RS13900 | -
Provitamin D3 synthase | Cholesterol + NAD+ ⇌ H+ + NADH + 7-Dehydrocholesterol; Provitamin D3 | cytosol | - | SGL_RS03355 | -
Phosphomethylpyrimidine synthase | 5-amino-1-(5-phospho-D-ribosyl)imidazole + S-Adenosyl-L-methionine → 4-Amino-2-methyl-5-phosphomethylpyrimidine + Carbon monoxide + 5'-Deoxyadenosine + Formate + H+ + L-Methionine | cytosol | - | thiC | -
4-amino-5-hydroxymethyl-2-methylpyrimidine 5-phosphotransferase (ATP) | 4-Amino-2-methyl-5-phosphomethylpyrimidine + ATP C10H12N5O13P3 → 2-Methyl-4-amino-5-hydroxymethylpyrimidine diphosphate + ADP C10H12N5O10P2 + H+ | cytosol | - | - | -
Ethanolamine kinase | ATP C10H12N5O13P3 + Ethanolamine ⇌ ADP C10H12N5O10P2 + Ethanolamine phosphate C2H7NO4P + H+ | cytosol | - | SGL_RS13855 | -
Dihydropteridine reductase (NADPH) | 7,8-Dihydrobiopterin + 2 H+ + NADPH ⇌ NADH + Tetrahydrobiopterin | cytosol | - | SGL_RS04815 | -
Thiazole phosphate synthesis | S-Adenosyl-L-methionine + ATP C10H12N5O13P3 + L-Cysteine + 1-deoxy-D-xylulose 5-phosphate + NADPH + L-Tyrosine → 4-Methyl-5-(2-phosphoethyl)-thiazole + L-Alanine + AMP C10H12N5O7P + CO2 + 4-Cresol + 5'-Deoxyadenosine + 2 H2O + H+ + L-Methionine + NADP+ + Diphosphate | cytosol | - | thiS and thiO | -
3-Indoleacetonitrile aminohydrolase | H2O + 3-Indoleacetonitrile → H+ + Indole 3 acetate C10H8NO2 + Ammonia | cytosol | - | SGL_RS16150 | -
Maltohexose glycosidase | H2O + Maltohexaose → D-Glucose + Maltopentose | cytosol | - | SGL_RS08250 | -
Transfer RNA uracil54 5-methyltransferase | S-Adenosyl-L-methionine + TRNA containing uridine at position 54 → S-Adenosyl-L-homocysteine + H+ + TRNA containing ribothymidine at position 54 | cytosol | - | truB | -
Methylenetetrahydrofolate---tRNA-(uracil54-C5)-methyltransferase (FADH2-oxidizing) | FADH2 + 5,10-Methylenetetrahydrofolate + TRNA containing uridine at position 54 ⇌ FAD + 5,6,7,8-Tetrahydrofolate + TRNA containing ribothymidine at position 54 | cytosol | - | trmFO | -
Glycine Cleavage System | S-Aminomethyldihydrolipoylprotein + 5,6,7,8-Tetrahydrofolate → Dihydrolipolprotein + 5,10-Methylenetetrahydrofolate + Ammonia | cytosol | - | gcvT | -
Glycine Cleavage System | Dihydrolipolprotein + NAD+ ⇌ H+ + Lipoylprotein + NADH | cytosol | - | gcvT | -
Glycine Cleavage System | Glycine + H+ + Lipoylprotein → CO2 + S-Aminomethyldihydrolipoylprotein | cytosol | - | gcvP and gcvH | -
4a-hydroxytetrahydrobiopterin dehydratase | 4a-Hydroxytetrahydrobiopterin ⇌ Dihydrobiopterin + H2O | cytosol | - | SGL_RS08415 | -
L-phenylalanine oxidoreductase (decarboxylating) | O2 + L-Phenylalanine → CO2 + H2O + 2 Phenylacetamide C8H9NO | cytosol | - | - | -
Amidase | H2O + 2 Phenylacetamide C8H9NO → H+ + Ammonia + Phenylacetic acid | cytosol | - | SGL_RS15160 | -
Phenylacetate---CoA ligase | ATP C10H12N5O13P3 + CoA + Phenylacetic acid → AMP C10H12N5O7P + H+ + Phenylacetyl-CoA + Diphosphate | cytosol | - | Sll8012 | -
Phenylacetate 2-hydroxylase | H2O + Phenylacetic acid → 2-Hydroxyphenylacetate + H+ | cytosol | - | - | -
2--hydroxyphenylacetate hydroxylase | 2-Hydroxyphenylacetate + H+ + NADH + O2 → H2O + Homogentisate C8H7O4 + NAD+ | cytosol | - | - | -
Dna sink transport reaction | → | several | - | - | -
Anthranilate synthase (NH3) | Chorismate + Ammonia → Anthranilate + H2O + Pyruvate | cytosol | - | SGL_RS13880 and trpE | -
HCO3 equilibration reaction | CO2 + H2O ⇌ | peroxisome/glyoxysome | - | SGL_RS13835 or SGL_RS10110 | -
Urease | H2O + Urea CH4N2O → CO2 + 2 Ammonia | cytosol | - | ureA and ureB and ureC and SGL_RS04405 and ureE and SGL_RS05890 and ureG | -
Superoxide oxidoreductase | 2 H+ + 2 O2 → Hydrogen peroxide | cytosol | - | SGL_RS09370 | -
2-methylmaleate hydratase | 2-Methylmaleate + H2O ⇌ D-erythro-3-Methylmalate | cytosol | - | leuD and leuC | -
3-methylmalate oxidoreductase (NAD) | D-erythro-3-Methylmalate + NAD+ → 2-Oxobutanoate + CO2 + NADH | cytosol | - | leuB | -
UDPglucose:1,2-diacylglycerol 3-beta-D-glucosyltransferase (n-C16 0) | 1,2-Diacyl-sn-glycerol (dihexadecanoyl, n-C16:0) + UDPglucose → 3-D-glucosyl-1,2-Diacylglycerol (n-C16) + H+ + UDP C9H11N2O12P2 | cytosol | - | SGL_RS10570 | -
1,2-diacylglycerol 3-beta-D-glucose epimerase(n-C16 0) | 3-D-glucosyl-1,2-Diacylglycerol (n-C16) ⇌ 1,2-Diacyl-3-beta-D-galactosyl-sn-glycerol (n-C16) | cytosol | - | - | -
D-alanyl-D-alanine carboxypeptidase | 2 H2O + Undecaprenyl-diphospho-N-acetylmuramoyl-(N-acetylglucosamine)-L-ala-D-glu-meso-2,6-diaminopimeloyl-D-ala-D-ala → 2 D-Alanine + 2 Crosslinked peptideglycan | cytosol | - | SGL_RS16185 and dacB and dacB and SGL_RS12260 and SGL_RS04790 and murJ and SGL_RS10890 | -
Trehalose-6-phosphate glycosidase | Phosphate + Alpha,alpha'-Trehalose 6-phosphate → Beta D Glucose 1 phosphate C6H11O9P + D-Glucose 6-phosphate | cytosol | - | SGL_RS06365 | -
Cytochrome b6/f complex | Plastosemiquinone located at the stromal side of the Cytochrome-b6/f complex → Plastoquinone | thylakoid | - | SGL_RS05875 and SGL_RS07315 and SGL_RS13200 and SGL_RS10620 and SGL_RS07320 and SGL_RS18155 and SGL_RS13205 and SGL_RS13610 and petG and Ssl3803 and SGL_RS16365 and Sml0004 and SGL_RS05245 and SGL_RS05250 and SGL_RS05240 and SGL_RS05235 and SGL_RS05230 and SGL_RS07605 and SGL_RS17600 and SGL_RS04660 and SGL_RS08580 and apcB and SGL_RS08590 and SGL_RS03465 and SGL_RS12650 and apcB | -
Active co2 transporter facilitator (thylakoid) | CO2 [periplasm] + H2O [cytosol] + 4 H+ [cytosol] + NADPH [cytosol] + Plastoquinone [thylakoid] → 4 H+ [lysosome] + Bicarbonate [cytosol] + NADP+ [cytosol] + Plastoquinol [thylakoid] | several | - | Sll8031 and SGL_RS06280 and hoxE and SGL_RS09755 and hoxU and SGL_RS10735 and SGL_RS06295 and ndhI and SGL_RS16590 and SGL_RS09885 and SGL_RS15190 and SGL_RS02610 and SGL_RS06290 and SGL_RS06285 and SGL_RS16985 and SGL_RS17000 and SGL_RS03225 and SGL_RS12625 and SGL_RS16990 and SGL_RS16595 and SGL_RS10725 and SGL_RS08920 and SGL_RS10730 and SGL_RS11490 and SGL_RS09990 and SGL_RS05355 and SGL_RS05365 and Ssl0352 and SGL_RS03305 | -
Cyanate aminohydrolase | Cyanate + 2 H+ + Bicarbonate → 2 CO2 + Ammonia | cytosol | - | cynS | -
Cytochrome b6/f complex periplasm | Plastosemiquinone located at the stromal side of the Cytochrome-b6/f complex → Plastoquinone | cytochrome complex | - | SGL_RS05875 and SGL_RS07315 and SGL_RS13200 and SGL_RS10620 and SGL_RS07320 and SGL_RS18155 and SGL_RS13205 and SGL_RS13610 and petG and Ssl3803 and SGL_RS16365 and Sml0004 and SGL_RS05245 and SGL_RS05250 and SGL_RS05240 and SGL_RS05235 and SGL_RS05230 and SGL_RS07605 and SGL_RS17600 and SGL_RS04660 and SGL_RS08580 and apcB and SGL_RS08590 and SGL_RS03465 and SGL_RS12650 and apcB | -
Active co2 transporter facilitator (periplasm) | CO2 [periplasm] + H2O [cytosol] + 4 H+ [cytosol] + NADPH [cytosol] + Plastoquinone [cytochrome complex] → 4 H+ [periplasm] + Bicarbonate [cytosol] + NADP+ [cytosol] + Plastoquinol [cytochrome complex] | several | - | Sll8031 and SGL_RS06280 and hoxE and SGL_RS09755 and hoxU and SGL_RS10735 and SGL_RS06295 and ndhI and SGL_RS16590 and SGL_RS09885 and SGL_RS15190 and SGL_RS02610 and SGL_RS06290 and SGL_RS06285 and SGL_RS16985 and SGL_RS17000 and SGL_RS03225 and SGL_RS12625 and SGL_RS16990 and SGL_RS16595 and SGL_RS10725 and SGL_RS08920 and SGL_RS10730 and SGL_RS11490 and SGL_RS09990 and SGL_RS05355 and SGL_RS05365 and Ssl0352 and SGL_RS03305 | -
Amylose synthase | ADPglucose C16H23N5O15P2 → ADP C10H12N5O10P2 + Amylose + H+ | cytosol | - | glgA or glgA | -
magnesium-protoporphyrin-IX 13-monomethyl ester,NADPH | H2O + NADP+ + 13(1)-Oxo-magnesium-protoporphyrin IX 13-monomethyl ester → Divinylprotochlorophyllide + H+ + NADPH | cytosol | - | bchE | -
1,2-diacylglycerol 3-beta-D-glucose epimerase(n-C16 1) | 3-D-glucosyl-1,2-Diacylglycerol (n-C16 1) ⇌ 1,2-Diacyl-3-beta-D-galactosyl-sn-glycerol (n-C16 1) | cytosol | - | - | -
3-beta-D-Galactosyl-1,2-diacylglycerol mono-beta-D-galactosyldiacyl glycerol beta-D-galactosyltransferase (n-C16 1) | 2 1,2-Diacyl-3-beta-D-galactosyl-sn-glycerol (n-C16 1) → 1,2-Diacyl-sn-glycerol (dihexadec-9-enoyl, n-C16:1) + Digalactosyl-diacylglycerol(n-C16 1) | cytosol | - | SGL_RS09310 | -
UDPglucose:1,2-diacylglycerol 3-beta-D-glucosyltransferase (n-C16 1) | 1,2-Diacyl-sn-glycerol (dihexadec-9-enoyl, n-C16:1) + UDPglucose → 3-D-glucosyl-1,2-Diacylglycerol (n-C16 1) + H+ + UDP C9H11N2O12P2 | cytosol | - | SGL_RS10570 | -
1,2-diacylglycerol 3-beta-D-glucose epimerase(n-C18 0) | 3-D-glucosyl-1,2-Diacylglycerol (n-C18 0) ⇌ 1,2-Diacyl-3-beta-D-galactosyl-sn-glycerol (n-C18 0) | cytosol | - | - | -
3-beta-D-Galactosyl-1,2-diacylglycerol mono-beta-D-galactosyldiacyl glycerol beta-D-galactosyltransferase (n-C18 0) | 2 1,2-Diacyl-3-beta-D-galactosyl-sn-glycerol (n-C18 0) → 1,2-Diacyl-sn-glycerol (dioctadecanoyl, n-C18:0) + Digalactosyl-diacylglycerol(n-C18 0) | cytosol | - | SGL_RS09310 | -
UDPglucose:1,2-diacylglycerol 3-beta-D-glucosyltransferase (n-C18 0) | 1,2-Diacyl-sn-glycerol (dioctadecanoyl, n-C18:0) + UDPglucose → 3-D-glucosyl-1,2-Diacylglycerol (n-C18 0) + H+ + UDP C9H11N2O12P2 | cytosol | - | SGL_RS10570 | -
1,2-diacylglycerol 3-beta-D-glucose epimerase(n-C18 1) | 3-D-glucosyl-1,2-Diacylglycerol (n-C18 1) ⇌ 1,2-Diacyl-3-beta-D-galactosyl-sn-glycerol (n-C18 1) | cytosol | - | - | -
3-beta-D-Galactosyl-1,2-diacylglycerol mono-beta-D-galactosyldiacyl glycerol beta-D-galactosyltransferase (n-C18 1) | 2 1,2-Diacyl-3-beta-D-galactosyl-sn-glycerol (n-C18 1) → 1,2-Diacyl-sn-glycerol (dioctadec-11-enoyl, n-C18:1) + Digalactosyl-diacylglycerol(n-C18 1) | cytosol | - | SGL_RS09310 | -
UDPglucose:1,2-diacylglycerol 3-beta-D-glucosyltransferase (n-C18 1) | 1,2-Diacyl-sn-glycerol (dioctadec-11-enoyl, n-C18:1) + UDPglucose → 3-D-glucosyl-1,2-Diacylglycerol (n-C18 1) + H+ + UDP C9H11N2O12P2 | cytosol | - | SGL_RS10570 | -
1,2-diacylglycerol 3-beta-D-glucose epimerase(n-C18 1) | 3-D-glucosyl-1,2-Diacylglycerol (n-C18 1) ⇌ 1,2-Diacyl-3-beta-D-galactosyl-sn-glycerol (n-C18 1) | cytosol | - | - | -
3-beta-D-Galactosyl-1,2-diacylglycerol mono-beta-D-galactosyldiacyl glycerol beta-D-galactosyltransferase (n-C18 1) | 2 1,2-Diacyl-3-beta-D-galactosyl-sn-glycerol (n-C18 1) → 1,2-Diacyl-sn-glycerol (dioctadec-9-enoyl, n-C18 1) + Digalactosyl-diacylglycerol(n-C18 1) | cytosol | - | SGL_RS09310 | -
UDPglucose:1,2-diacylglycerol 3-beta-D-glucosyltransferase (n-C18 1) | 1,2-Diacyl-sn-glycerol (dioctadec-9-enoyl, n-C18 1) + UDPglucose → 3-D-glucosyl-1,2-Diacylglycerol (n-C18 1) + H+ + UDP C9H11N2O12P2 | cytosol | - | SGL_RS10570 | -
1,2-diacylglycerol 3-beta-D-glucose epimerase(n-C18 2) | 3-D-glucosyl-1,2-Diacylglycerol (n-C18 2) ⇌ 1,2-Diacyl-3-beta-D-galactosyl-sn-glycerol (n-C18 2) | cytosol | - | - | -
3-beta-D-Galactosyl-1,2-diacylglycerol mono-beta-D-galactosyldiacyl glycerol beta-D-galactosyltransferase (n-C18 2) | 2 1,2-Diacyl-3-beta-D-galactosyl-sn-glycerol (n-C18 2) → 1,2-Diacyl-sn-glycerol (dioctadec-9-12-dienoyl, n-C18 2) + Digalactosyl-diacylglycerol(n-C18 2) | cytosol | - | SGL_RS09310 | -
UDPglucose:1,2-diacylglycerol 3-beta-D-glucosyltransferase (n-C18 2) | 1,2-Diacyl-sn-glycerol (dioctadec-9-12-dienoyl, n-C18 2) + UDPglucose → 3-D-glucosyl-1,2-Diacylglycerol (n-C18 2) + H+ + UDP C9H11N2O12P2 | cytosol | - | SGL_RS10570 | -
1,2-diacylglycerol 3-beta-D-glucose epimerase(n-C18 3) | 3-D-glucosyl-1,2-Diacylglycerol (n-C18 3) ⇌ 1,2-Diacyl-3-beta-D-galactosyl-sn-glycerol (n-C18 3) | cytosol | - | - | -
3-beta-D-Galactosyl-1,2-diacylglycerol mono-beta-D-galactosyldiacyl glycerol beta-D-galactosyltransferase (n-C18 3) | 2 1,2-Diacyl-3-beta-D-galactosyl-sn-glycerol (n-C18 3) → 1,2-Diacyl-sn-glycerol (dioctadec-6-9-12-trienoyl, n-C18 3) + Digalactosyl-diacylglycerol(n-C18 3) | cytosol | - | SGL_RS09310 | -
UDPglucose:1,2-diacylglycerol 3-beta-D-glucosyltransferase (n-C18 3) | 1,2-Diacyl-sn-glycerol (dioctadec-6-9-12-trienoyl, n-C18 3) + UDPglucose → 3-D-glucosyl-1,2-Diacylglycerol (n-C18 3) + H+ + UDP C9H11N2O12P2 | cytosol | - | SGL_RS10570 | -
1,2-diacylglycerol 3-beta-D-glucose epimerase(n-C18 3) | 3-D-glucosyl-1,2-Diacylglycerol (n-C18 3) ⇌ 1,2-Diacyl-3-beta-D-galactosyl-sn-glycerol (n-C18 3) | cytosol | - | - | -
3-beta-D-Galactosyl-1,2-diacylglycerol mono-beta-D-galactosyldiacyl glycerol beta-D-galactosyltransferase (n-C18 3) | 2 1,2-Diacyl-3-beta-D-galactosyl-sn-glycerol (n-C18 3) → 1,2-Diacyl-sn-glycerol (dioctadec-9-12-15-trienoyl, n-C18 3) + Digalactosyl-diacylglycerol(n-C18 3) | cytosol | - | SGL_RS09310 | -
UDPglucose:1,2-diacylglycerol 3-beta-D-glucosyltransferase (n-C18 3) | 1,2-Diacyl-sn-glycerol (dioctadec-9-12-15-trienoyl, n-C18 3) + UDPglucose → 3-D-glucosyl-1,2-Diacylglycerol (n-C18 3) + H+ + UDP C9H11N2O12P2 | cytosol | - | SGL_RS10570 | -
1,2-diacylglycerol 3-beta-D-glucose epimerase(n-C18 4) | 3-D-glucosyl-1,2-Diacylglycerol (n-C18 4) ⇌ 1,2-Diacyl-3-beta-D-galactosyl-sn-glycerol (n-C18 4) | cytosol | - | - | -
3-beta-D-Galactosyl-1,2-diacylglycerol mono-beta-D-galactosyldiacyl glycerol beta-D-galactosyltransferase (n-C18 4) | 2 1,2-Diacyl-3-beta-D-galactosyl-sn-glycerol (n-C18 4) → 1,2-Diacyl-sn-glycerol (dioctadec-6-9-12-15-tetraenoyl, n-C18 4) + Digalactosyl-diacylglycerol(n-C18 4) | cytosol | - | SGL_RS09310 | -
UDPglucose:1,2-diacylglycerol 3-beta-D-glucosyltransferase (n-C18 4) | 1,2-Diacyl-sn-glycerol (dioctadec-6-9-12-15-tetraenoyl, n-C18 4) + UDPglucose → 3-D-glucosyl-1,2-Diacylglycerol (n-C18 4) + H+ + UDP C9H11N2O12P2 | cytosol | - | SGL_RS10570 | -
Glycine oxidase | Glycine + H2O + O2 → Glyoxylate + Hydrogen peroxide + H+ + Ammonia | cytosol | - | thiO | -
Glycine oxidoreductase (NADH) | Glyoxylate + 2 H+ + NADH + Ammonia → Glycine + H2O + NAD+ | cytosol | - | ald | -
CTP synthase (NH3) | ATP C10H12N5O13P3 + Ammonia + UTP C9H11N2O15P3 → ADP C10H12N5O10P2 + CTP C9H12N3O14P3 + H+ + Phosphate | cytosol | - | pyrG | -
DCTP deaminase | CTP C9H12N3O14P3 + H2O → Ammonia + UTP C9H11N2O15P3 | cytosol | - | SGL_RS10020 | -

Genes: gcvP, gcvH, gcvT, trpB, trpA, SGL_RS09060, SGL_RS13525, SGL_RS11925, glnA, SGL_RS16330, arcC, SGL_RS14775, SGL_RS11200, ilvN, SGL_RS09150, ilvB, SGL_RS02245, rfbD, SGL_RS09825, rfbB, SGL_RS03555, rfbC, SGL_RS17085, ilvA, SGL_RS11775, SGL_RS15655, SGL_RS06460, SGL_RS07710, SGL_RS17655, bchN, SGL_RS13030, SGL_RS02380, sufS, SGL_RS13005, SGL_RS03870, hisD, thiO, ald, leuB, SGL_RS11140, SGL_RS12850, leuD, leuC, SGL_RS14935, SGL_RS14680, pyrG, SGL_RS13415, SGL_RS13425, SGL_RS15040, SGL_RS10130, SGL_RS11885, SGL_RS10825, SGL_RS16035, nadB, SGL_RS04790, SGL_RS05320, acnB, SGL_RS10020, purK, purE, SGL_RS03420, SGL_RS02795, SGL_RS03280, SGL_RS11800, surE, menB, SGL_RS14660, menA, SGL_RS16360, SGL_RS02965, ribD, Sll7050, Sll8012, SGL_RS08770, SGL_RS13365, SGL_RS04185, SGL_RS15160, phaE, phaC, SGL_RS15665, cynS, SGL_RS06770, SGL_RS07775, SGL_RS16680, sds, SGL_RS07840, Sll5104, arsC, SGL_RS13805, SGL_RS15810, SGL_RS18145, SGL_RS04190, SGL_RS13900, SGL_RS03355, thiC, SGL_RS13855, SGL_RS04815, thiS, SGL_RS16150, trmFO, SGL_RS08250, truB, SGL_RS08415, SGL_RS13880, trpE, SGL_RS13835, SGL_RS10110, ureA, ureB, ureC, SGL_RS04405, ureE, SGL_RS05890, ureG, SGL_RS09370, SGL_RS10570, SGL_RS09310, Sll8031, SGL_RS06280, hoxE, SGL_RS09755, hoxU, SGL_RS10735, SGL_RS06295, ndhI, SGL_RS16590, SGL_RS09885, SGL_RS15190, SGL_RS02610, SGL_RS06290, SGL_RS06285, SGL_RS16985, SGL_RS17000, SGL_RS03225, SGL_RS12625, SGL_RS16990, SGL_RS16595, SGL_RS10725, SGL_RS08920, SGL_RS10730, SGL_RS11490, SGL_RS09990, SGL_RS05355, SGL_RS05365, Ssl0352, SGL_RS03305, SGL_RS16185, dacB, SGL_RS12260, murJ, SGL_RS10890, SGL_RS06365, SGL_RS05875, SGL_RS07315, SGL_RS13200, SGL_RS10620, SGL_RS07320, SGL_RS18155, SGL_RS13205, SGL_RS13610, petG, Ssl3803, SGL_RS16365, Sml0004, SGL_RS05245, SGL_RS05250, SGL_RS05240, SGL_RS05235, SGL_RS05230, SGL_RS07605, SGL_RS17600, SGL_RS04660, SGL_RS08580, apcB, SGL_RS08590, SGL_RS03465, SGL_RS12650, SGL_RS11935, SGL_RS11735, psbD, SGL_RS08200, psbU, SGL_RS02070, SGL_RS09330, SGL_RS10440, psbB, psbA, SGL_RS01910, psb27, psb28, SGL_RS04525, SGL_RS12880, SGL_RS14050, Sml0003, SGL_RS04440, SGL_RS07800, SGL_RS13125, SGL_RS04535, SGL_RS04540, SGL_RS04545, Smr0009, psbH, psbE, SGL_RS02645, SGL_RS02635, glgA, bchE, SGL_RS12400